Activation of PDCD1/PD-1 by CD274 inhibits T-cell activation by promoting recruitment of PTPN11, leading to dephosphorylation of key TCR signaling molecules (Human).
Organism: Homo sapiens
Type: Gene Ontology causal activity model

Activities:
1. receptor ligand activity, enabled by CD274 [direct assay: PMID 26602187]
   input: PDCD1 [PMID 26602187]
   occurs in: plasma membrane [PMID 28813410, PMID 28813417]
   part of: negative regulation of T cell receptor signaling pathway (part of negative regulation of T cell activation) [PMID 26602187]
   directly positively regulates (+) step 2 (FYN non-membrane spanning protein tyrosine kinase activity) [direct assay: PMID 26602187]
2. non-membrane spanning protein tyrosine kinase activity, enabled by FYN [direct assay: PMID 32184441]
   input: PDCD1 [PMID 32184441]
   part of: negative regulation of T cell receptor signaling pathway (part of negative regulation of T cell activation) [PMID 32184441]
   provides input for step 3 (PDCD1 transmembrane signaling receptor activity) [direct assay: PMID 32184441]
3. transmembrane signaling receptor activity, enabled by PDCD1 [direct assay: PMID 26602187]
   input: PTPN11 [PMID 32184441]
   occurs in: plasma membrane [PMID 30487606]
   part of: negative regulation of T cell receptor signaling pathway (part of negative regulation of T cell activation) [PMID 26602187]
   directly positively regulates (+) step 5 (PTPN11 non-membrane spanning protein tyrosine phosphatase activity) [direct assay: PMID 26602187]; step 4 (PTPN11 non-membrane spanning protein tyrosine phosphatase activity) [direct assay: PMID 26602187]
4. non-membrane spanning protein tyrosine phosphatase activity, enabled by PTPN11 [direct assay: PMID 32184441]
   input: CD247 [PMID 32184441]
   part of: negative regulation of T cell receptor signaling pathway (part of negative regulation of T cell activation) [PMID 32184441]
   directly negatively regulates (-) step 10 (CD247 protein-macromolecule adaptor activity) [direct assay: PMID 32184441]
5. non-membrane spanning protein tyrosine phosphatase activity, enabled by PTPN11 [direct assay: PMID 32184441]
   input: ZAP70 [PMID 32184441]
   part of: negative regulation of T cell receptor signaling pathway (part of negative regulation of T cell activation) [PMID 32184441]
   directly negatively regulates (-) step 11 (ZAP70 non-membrane spanning protein tyrosine kinase activity) [direct assay: PMID 32184441]
6. peptide antigen binding, enabled by MHC class II protein complex [direct assay: PMID 21502329]
   occurs in: plasma membrane (part of professional antigen presenting cell) [PMID 18305173]
   part of: antigen processing and presentation of exogenous peptide antigen via MHC class II [PMID 32341563]
   directly positively regulates (+) step 7 (alpha-beta T cell receptor complex MHC class II receptor activity) [direct assay: PMID 21502329]
7. MHC class II receptor activity, enabled by alpha-beta T cell receptor complex (made of CD247, CD3D, CD3E, CD3G, TRAC, TRB) [direct assay: PMID 1323144]
   occurs in: plasma membrane (part of T cell) [PMID 11390434]
   part of: T cell receptor signaling pathway [PMID 1323144]
   directly positively regulates (+) step 8 (CD4 coreceptor activity) [direct assay: PMID 1323144]
8. coreceptor activity, enabled by CD4 [direct assay: PMID 2823150]
   input: LCK [PMID 12517957]
   occurs in: plasma membrane (part of CD4-positive, alpha-beta T cell) [PMID 19333378, PMID 2823150]
   part of: T cell receptor signaling pathway [PMID 2823150]
   directly positively regulates (+) step 9 (LCK protein tyrosine kinase activity) [direct assay: PMID 2823150]
9. protein tyrosine kinase activity, enabled by LCK [direct assay: PMID 2470098]
   input: CD247 [PMID 2470098]
   occurs in: plasma membrane (part of CD4-positive, alpha-beta T cell) [PMID 12218089]
   part of: T cell receptor signaling pathway [PMID 2470098]
   directly positively regulates (+) step 10 (CD247 protein-macromolecule adaptor activity) [direct assay: PMID 2470098]
10. protein-macromolecule adaptor activity, enabled by CD247 [direct assay: PMID 7509083]
   input: ZAP70 [PMID 7509083]
   occurs in: plasma membrane (part of CD4-positive, alpha-beta T cell) [PMID 2532305]
   part of: T cell receptor signaling pathway [PMID 7509083]
   directly positively regulates (+) step 11 (ZAP70 non-membrane spanning protein tyrosine kinase activity) [direct assay: PMID 7509083]
11. non-membrane spanning protein tyrosine kinase activity, enabled by ZAP70 [direct assay: PMID 12447358]
   occurs in: plasma membrane (part of CD4-positive, alpha-beta T cell) [PMID 9813084]
   part of: T cell receptor signaling pathway [PMID 11368773, PMID 25907557]

Gene products: CD247, CD274, CD3D, CD3E, CD3G, CD4, FYN, LCK, PDCD1, PTPN11, TRAC, TRB, ZAP70